Organism: Porphyromonas gingivalis (strain ATCC 33277 / DSM 20709 / CIP 103683 / JCM 12257 / NCTC 11834 / 2561)

Sub-pathway: 2-amino-4-hydroxy-6-hydroxymethyl-7,8-dihydropteridine diphosphate from 7,8-dihydroneopterin triphosphate
Step 4 of 4: 2-amino-4-hydroxy-6-hydroxymethyldihydropteridine pyrophosphokinase, gene folK (PGN_0568), UniProt B2RI92, EC 2.7.6.3
  6-hydroxymethyl-7,8-dihydropterin + ATP = (7,8-dihydropterin-6-yl)methyl diphosphate + AMP + H(+) [RHEA:11412]
  Function: Catalyzes the transfer of pyrophosphate from adenosine triphosphate (ATP) to 6-hydroxymethyl-7,8-dihydropterin, an enzymatic step in folate biosynthesis pathway.
  Evidence for the pathway: by similarity

Pathway: tetrahydrofolate biosynthesis (cofactor biosynthesis) in Porphyromonas gingivalis (strain ATCC 33277 / DSM 20709 / CIP 103683 / JCM 12257 / NCTC 11834 / 2561).
